Organism: Homo sapiens

Components:
- AGO3 (Protein argonaute-3, UniProt Q9H9G7)
- AGO4 (Protein argonaute-4, UniProt Q9HCK5)
- AGO2 (Protein argonaute-2, UniProt Q9UKV8)
- AGO1 (Protein argonaute-1, UniProt Q9UL18)
- TNRC6B (Trinucleotide repeat-containing gene 6B protein, UniProt Q9UPQ9)

EC: 3.1.26.n2
hu.MAP: huMAP3_04863.1, huMAP3_11083.1, huMAP3_09102.1
Evidence: biological system reconstruction evidence based on inference from background scientific knowledge used in manual assertion (ECO:0005547)
References: PMID 28781232, PMID 37169394

Complex: miRNA RISC complex, TNRC6B variant
Complex Portal accession: CPX-8624

Incorporates one strand of a micro RNA (miRNA) and uses this as a template for recognizing complementary mRNA. During strand selection, one of the miRNA strands is selected and anchored into the AGO protein, while the other strand is unwound and targeted for degradation, a process which involved a nick created by AGO2 to which the C3PO complex (CPX-890) is recruited. Base-pairing complementation by the guide strand binds the RISC complex to its target mRNA. Binding to a perfectly complementary mRNA generally results in silencing due to endonucleolytic cleavage of the mRNA specifically by AGO2. Binding of RISC to a partially complementary mRNA results in silencing through inhibition of translation which does not require endonuclease activity.The TNRC6 scaffolding protein acts to recruit other proteins which repress the translation of the target mRNA and accelerate mRNA decay.

Properties: One TNRC6 protein can interact with up to three AGO proteins to increase dwell-time on a target mRNA and facilitate cooperativity in miRNA-mediated gene silencing. AGO2 is the only AGO protein that contains endonucleolytic activity, while AGO1, AGO3 and AGO4 induce translational repression. AGO can selectively bind the 5' end of one of the strands of the miRNA duplex in the binding pocket between its MID and PIWI domains, with a preference for the strand with less 5' end thermodynamic stability

Gene Ontology: RISC complex (GO:0016442); miRNA processing (GO:0035196); pre-miRNA binding (GO:0070883)